Protein: Sox11 (SRY (sex determining region Y)-box 11)
Species: Mus musculus
Database: PhosphoSitePlus regulatory sites
Protein type: DNA-binding; Transcription factor
UniProt: Q7M6Y2

Modified sites with a known effect (4):
- S30 phosphorylation: EGEFMACsPVALDES | function: intracellular localization | process: transcription, induced | note: promotes nuclear vs. cytoplasmic localization but export to the cytoplasm may support the transcriptional inactivation of SOX11 | PMID 29973868
- S133 phosphorylation: TDPAAKPsAGQSPDK | process: transcription, induced | note: regulates neuronal/ dendritic morphogenesis | PMID 30385877
- S244 phosphorylation: SVAKVPAsPTLSSAA | function: protein degradation | process: cell differentiation, induced | PMID 34431536
- S289 phosphorylation: PPAPPALsPASSRCV | function: protein degradation | process: cell differentiation, induced | PMID 34431536
